One subsystem of Recon 2, a genome-scale metabolic model of Homo sapiens, version 2.04: 5 reactions and 2 genes.

- H+ + D-Glucose 1-phosphate + dTTP => Diphosphate + dTDP-glucose(2-) in the cytosol. glucose-1-phosphate thymidylyltransferase (EC 2.7.7.24), no gene assigned.
- dTDP-glucose(2-) => H2O + dTDP-4-dehydro-6-deoxy-alpha-D-glucose(2-) in the cytosol. dTDPglucose 4,6-dehydratase (EC 4.2.1.46), encoded by TGDS. PMID 12477932.
- dTDP-4-dehydro-6-deoxy-alpha-D-glucose(2-) => dTDP-4-dehydro-6-deoxy-L-mannose(2-) in the cytosol. dTDP-4-dehydrorhamnose 3,5-epimerase (EC 5.1.3.13), no gene assigned. PMID 9893952.
- H+ + NADPH + dTDP-4-dehydro-6-deoxy-L-mannose(2-) => NADP+ + dTDP-L-rhamnose in the cytosol. dTDP-4-dehydrorhamnose reductase (EC 1.1.1.133), no gene assigned. PMID 9893952.
- H+ + UDP-D-glucuronate => CO2 + UDP-alpha-D-xylose(2-) in the Golgi apparatus. UDP-D-glucuronate decarboxylase, Golgi apparatus (EC 4.1.1.35), encoded by UXS1. PMID 11877387, 4293108, 8496172.

Subsystem: Nucleotide sugar metabolism